kas (ZFIN:ZDB-GENE-070117-2148)
Organism: Danio rerio
Type: Gene Ontology causal activity model

Annotated activities:
- ZDB-GENE-070117-2148 acts causally upstream of or within telencephalon development [mutant phenotype: PMID 9007240]